Organisms with evidence: Arabidopsis thaliana col, Pinus strobus
Source: MetaCyc

Reactions in order:
1. UDP-α-D-glucose + sinapyl alcohol => H+ + syringin + UDP (EC 2.4.1.111)
   enzyme: UDP-glucose:sinapyl-alcohol 4-β-D-glucosyltransferase, gene not recorded (protein UDPG:coniferyl alcohol glucosyltransferase)
2. UDP-α-D-glucose + coniferaldehyde => H+ + coniferaldehyde glucoside + UDP (EC 2.4.1.-)
   enzyme: UDP-glucose:coniferaldehyde 4-β-D-glucosyltransferase, gene not recorded (protein UDPG:coniferyl alcohol glucosyltransferase)
   enzyme: UDP-glucose:coniferaldehyde 4-β-D-glucosyltransferase [Arabidopsis thaliana], encoded by UGT72E1 (At3g50740)
3. UDP-α-D-glucose + sinapaldehyde => H+ + sinapaldehyde glucoside + UDP (EC 2.4.1.-)
   enzyme: UDP-glucose:sinapaldehyde 4-β-D-glucosyltransferase [Arabidopsis thaliana], encoded by UGT72E1 (At3g50740)
   enzyme: UDP-glucose:sinapaldehyde 4-β-D-glucosyltransferase, gene not recorded (protein UDPG:coniferyl alcohol glucosyltransferase)
4. UDP-α-D-glucose + dihydroconiferyl alcohol => H+ + dihydroconiferyl alcohol glucoside + UDP (EC 2.4.1.-)
   enzyme: UDP-glucose:dihydroconiferyl-alcohol 4-β-D-glucosyltransferase, gene not recorded (protein UDPG:coniferyl alcohol glucosyltransferase)

Genes (1): UGT72E1

The pathway described above is: monolignol glucosides biosynthesis

Identifier: PWY-83
Pathway class: Glycosylation; Lignin Biosynthesis; Metabolic Clusters
Expected taxonomic range: Spermatophyta
References: PMID 5593877, 10853, 11042211, 15907484, 9211851, 11430982, 6210530, 11430981, 4731963, 10973093

Summary:
General Background

In terms of both frequency and magnitude of plant biomass accumulation, the transfer of the glycosyl moiety is one of the most important biochemical reactions known. Two-thirds of the biosphere`s carbon existing as carbohydrates is due to this kind of reaction. Transfer of the glycosyl moiety from sugar nucleotides to a large number and molecular diversity of acceptors is catalyzed by glycosyltransferases [Sinnott90].

Glucosyltransferases as one subclass of glycosyltransferases are involved in the glucosylation of a broad variety of secondary plant metabolites, amongst them monolignols involved in the metabolic sequence of lignin biosynthesis [Ibrahim77, Foerster99]. Modifying enzymes such as the multigene family of glucosyltransferases contribute to the plasticity of metabolism where corresponding products are either involved in a particular biosynthetic route or may act as gateways into different metabolic pathways [PMID 11042211] [PMID 10973093].

The presence and significance to lignification of glucosylated cinnamyl alcohols in the cambium of woody plants were emphasized several decades ago by Freudenberg [Freudenberg63] [PMID 5593877]. Although gucosyltransferases in general may cover a broad substrate spectrum it has been demonstrated that certain glucosyltransferases exhibit a rather strict specificity towards their substrates [PMID 4731963] [PMID 11430981] [PMID 15907484].

About This Pathway

The most prominent monolignol glucoside accumulating in a variety of plants is the 4-O-β-D-glucopyranoside of trans-coniferyl alcohol, i.e. coniferin (coniferin metabolism). The enzyme catalyzing the formation of coniferin has been purified from different plant sources [PMID 10853] and appears to be most active in developing xylem of gymnosperms [PMID 6210530] [PMID 11430981].

The UDPG:coniferyl alcohol glucosyltransferase (CAGT) also glucosylates sinapyl alcohol with high efficiency in pine cambium [Savidge98] [Foerster00] and cell cultures of Forsythia and Rosa spec. [Ibrahim77] [PMID 10853]. In addition, coniferyl and sinapyl aldehydes have been converted with comparable catalytic efficiency [PMID 6210530] [PMID 11430981] [PMID 10853]. Recent investigation of the multigene family encoding enzymes conjugating lignin monomers in Arabidopsis thaliana [PMID 15907484] revealed a single gene expressing a CAGT highly specific for coniferyl and sinapyl aldehydes. The recombinant expressed enzyme significantly differs from the other members of this gene family with regard to substrate preference as they specifically encode enzymes for the glucosylation of the monolignol alcohols. These findings confirm the long assumed incorporation of aldehydic components into lignin because the phloroglucinol-HCl lignin specific dye reaction depends on the presence of aldehyde groups [Freudenberg68].

Additionally, it has been demonstrated that dihydroconiferyl alcohol, a monomer isolated from developing xylem of Pinus contorta [Savidge] but usually not regarded as an important component of the lignin biosynthetic pathway had also been converted into the 4-O-β-D-glucopyranoside [PMID 11430981]. Moreover, the catalytic activity for the formation of dihydroconiferyl alcohol has been found in the microsomal fraction of developing pine xylem [PMID 11430982]. In addition, this rare monolignol has been determined as a major component in lignin of a mutant loblolly pine accounting for around 30% per unit [PMID 9211851] emphasizing the metabolic plasticity of monomeric components involved in lignin biosynthesis.
